MleR regulon
Leuconostoc mesenteroides subsp. mesenteroides ATCC 8293, RegPrecise 3

Biological process: Malate utilization
Effector: L-malate
Regulator family: LysR
Regulator locus tag: LEUM_1004
Regulog: MleR - Lactobacillaceae
Regulator type: Transcription factor
Regulation mode: activator
Size: 3 genes in 2 operons
Method: comparative genomics reconstruction; positions are relative to the first gene's start codon

Regulated operons:
- mleR. Site: TATAAATTTATTTTATA at -53 (score 6). Genes: mleR (LEUM_1004): Malate utilization transcrtional regulator MleR, LysR family.
- mleS-mleP. Site: TATAAAATAAATTTATA at -106 (score 6). Genes: mleS (LEUM_1005): Malolactic enzyme; mleP (LEUM_1006): L-malate permease.
